Enigma protein (gene PDLIM7, UniProt A1L5A7, BMDBP02370)

Organism: Bos taurus
Type: enzyme
General function: Involved in protein binding

Associated metabolites
Zinc